Pathway figure: Red arrowhead represents inhibition
Paper: A New Insight into the Roles of MiRNAs in Metabolic Syndrome. Yuxiang Huang, et al. Biomed Res Int. 2018;2018:7372636. PMC6311798, Figure 1
Automatic matches of the figure's words to Homo sapiens gene names (unchecked): SMAD4, SMAD3, MST1, PTEN, IGF1, PDK1, PDK2, INS, INSR

Caption: The red arrowhead represents inhibition. ① miR-499-5p, miR-181a-5p, and miR-23a-3p: the overexpression of miR-499-5p can directly downregulate PTEN, which can inhibit the PI3K/AKt pathway. As a result, they can improve the IR. ② miR-143: the overexpression of miR-143 can inhibit the insulin-induced Akt activation to cause an IR. ③ miR-145: miR-145 can inhibit the phosphorylation of IRS-1 and Akt. ④ miR-190b: miR-190b can decrease the level of IGF-1. ⑤ miR-21: miR-21 can inhibit the TGF-β1/Smad3 pathway. ⑥ miR-222 and miR-93, miR-106b: inhibit the GLUT4. ⑦ miR-30d: inhibits PI3K.
